Reaction: 3beta,17alpha-Dihydroxypregn-5-en-20-ol + NADP(+) = 17alpha-hydroxypregnenolone + NADPH
Not balanced or not checked.
Compounds:
- 3beta,17alpha-Dihydroxypregn-5-en-20-ol (MNXM166273; sabiorkM:25588)
- NADP(+) (MNXM5; chebi:58349), C21H25N7O17P3, charge -3, SMILES NC(=O)C1=CC=C[N+]([C@@H]2O[C@H](COP(=O)([O-])OP(=O)([O-])OC[C@H]3O[C@@H](N4C=NC5=C4N=CN=C5N)[C@H](OP(=O)([O-])[O-])[C@@H]3O)[C@@H](O)[C@H]2O)=C1
- 17alpha-hydroxypregnenolone (MNXM730460; chebi:28750), C21H32O3, charge 0, SMILES CC(=O)[C@@]1(O)CC[C@H]2[C@@H]3CC=C4C[C@@H](O)CC[C@]4(C)[C@H]3CC[C@@]21C
- NADPH (MNXM738702; chebi:57783), C21H26N7O17P3, charge -4, SMILES NC(=O)C1=CN([C@@H]2O[C@H](COP(=O)([O-])OP(=O)([O-])OC[C@H]3O[C@@H](N4C=NC5=C4N=CN=C5N)[C@H](OP(=O)([O-])[O-])[C@@H]3O)[C@@H](O)[C@H]2O)C=CC1

The same reaction in each source database:
- SABIO-RK: H+ + NADPH + 17alpha-Hydroxypregnenolone = NADP+ + 3beta,17alpha-Dihydroxypregn-5-en-20-ol

Names: 20alpha-hydroxysteroid dehydrogenase
EC numbers: 1.1.1.149 (20alpha-hydroxysteroid dehydrogenase)
Source identifiers: SABIO-RK 10712
MetaNetX MNXR129970
